Signed pathway graph from BioCarta. Organism: Homo sapiens.

TFIIIC is a complex of GTF3C1, GTF3C4, GTF3C3, GTF3C5
TFIIIB/TFIIIC is a complex of NR3C1, BRF1, BDP1, TFIIIC
TFIIIB/TFIIIC promotes (+) transcription initiation (process)
transcription initiation promotes (+) transcription termination (process)
SSB promotes (+) transcription termination (process)

Genes (8): BDP1, BRF1, GTF3C1, GTF3C3, GTF3C4, GTF3C5, NR3C1, SSB

Pathway: rna polymerase iii transcription